Organism: Homo sapiens

Regulation collected from pathway and interaction resources:
UBE3A (Ubiquitin-protein ligase E3A) inhibits [this gene product] [SIGNOR, Wang; PMID 28559284]
Signalling regulators without a cited paper, each inhibits [this gene product]: SNCA [Wang]
Small molecules without a cited paper, each acts on [this gene product]: 11556711, 25183872, 387447 [CancerDrugsDB]
Binding partners, no direction known: ADRM1 [HINT, Wang; PMID 19615732, 33961781]; ATXN3 [HINT, HPRD, SPIKE; PMID 12944474]; PAAF1 [HINT, IntAct, SPIKE, Wang; PMID 17353931, 33961781, 35271311, 17145710]; PSMA1 [Macrophage, Wang; PMID 15653075, 9620878, 9741626]; PSMA2 [Macrophage, Wang; PMID 15653075, 9620878, 9741626]; PSMA3 [Macrophage, Wang; PMID 15653075, 9620878, 9741626]; PSMA4 [Macrophage, Wang; PMID 15653075, 9620878, 9741626]; PSMA5 [Macrophage, Wang; PMID 15653075, 9620878, 9741626]; PSMA6 [Macrophage, Wang; PMID 15653075, 9620878, 9741626]; PSMA7 [Macrophage, Wang; PMID 15653075, 9620878, 9741626]; PSMB1 [HINT, Macrophage, Wang; PMID 33961781, 35271311, 9620878, 9741626]; PSMB10 [Macrophage, Wang; PMID 15653075]; PSMB2 [Macrophage, Wang; PMID 9620878, 9741626]; PSMB3 [Macrophage, Wang; PMID 15653075, 9620878, 9741626]; PSMB4 [Macrophage, Wang; PMID 15653075, 9620878, 9741626]; PSMB5 [Macrophage, Wang; PMID 9620878, 9741626]; PSMB6 [Macrophage, Wang; PMID 15653075, 9620878, 9741626]; PSMB7 [Macrophage, Wang; PMID 15653075, 9620878, 9741626]; PSMB8 [Macrophage, Wang; PMID 15653075, 9620878, 9741626]; PSMB9 [HINT, Macrophage, Wang; PMID 30833792, 33961781, 15653075]; PSMC1 [HINT, HPRD, Macrophage, SPIKE, Wang; PMID 19615732, 26496610, 33961781, 35271311, 6188845, 9476896, 16189514]; PSMC2 [HINT, Macrophage, Wang; PMID 19615732, 33961781, 9476896]; PSMC3 [HINT, Macrophage, Wang; PMID 19615732, 27791164, 28292943, 29636472, 30479383, 32783951, 33961781, 35271311, 35477760, 35858375, 9476896]; PSMC4 [HINT, IntAct, Macrophage, SPIKE, Wang; PMID 17353931, 19615732, 27428775, 27791164, 28292943, 28541292, 29636472, 30479383, 32783951, 33961781, 35271311, 35477760, 35858375, 9476896, 17145710]; PSMC5 [HINT, Macrophage, Wang; PMID 19490896, 19615732, 27428775, 27791164, 28292943, 29636472, 33961781, 35271311, 35477760, 9476896]; PSMC6 [HINT, Macrophage, Wang; PMID 19490896, 19615732, 27428775, 27791164, 28292943, 28541292, 29636472, 30479383, 32783951, 35271311, 35477760, 35858375, 9476896]; PSMD1 [HINT, Macrophage, Wang; PMID 19615732, 27342858, 27428775, 27791164, 28292943, 28541292, 29636472, 30479383, 32783951, 33961781, 35271311, 35477760, 35858375, 9476896]; PSMD10 [HINT, IntAct, SPIKE, Wang; PMID 17353931, 19615732, 33961781, 35271311, 17145710]; PSMD11 [HINT, Macrophage, Wang; PMID 19615732, 27342858, 27428775, 27791164, 28292943, 28541292, 29636472, 30479383, 32783951, 33961781, 35477760, 35858375, 9476896]; PSMD12 [HINT, Wang; PMID 19615732, 27342858, 27428775, 27791164, 28292943, 28541292, 29636472, 30479383, 32783951, 33961781, 35271311, 35477760, 35858375]
Binding partners, no direction known: PSMD13 [HINT, IntAct, Macrophage, SPIKE, Wang; PMID 17353931, 27342858, 27428775, 27791164, 28292943, 28541292, 29636472, 30479383, 32783951, 33961781, 35271311, 35477760, 35858375, 9476896]; PSMD14 [HINT, HuRI, IntAct, Wang; PMID 19615732, 26496610, 27342858, 27428775, 27791164, 28292943, 28541292, 29636472, 30479383, 32783951, 33961781, 35477760, 35858375, 25416956, 32296183]; PSMD2 [HINT, Macrophage, Wang; PMID 19615732, 33961781, 35271311, 9476896]; PSMD3 [HINT, Macrophage, Wang; PMID 19615732, 27342858, 27428775, 27791164, 28292943, 28541292, 29636472, 30479383, 32783951, 33961781, 35271311, 35477760, 35858375, 9476896]; PSMD4 [HINT, Macrophage, Wang; PMID 19615732, 27342858, 27428775, 27791164, 28292943, 28541292, 29636472, 30479383, 32783951, 33961781, 35477760, 35858375, 9476896]; PSMD5 [HINT, Macrophage, Wang; PMID 19490896, 33961781, 9476896]; PSMD6 [HINT, IntAct, Macrophage, SPIKE, Wang; PMID 17353931, 19615732, 27342858, 27428775, 27791164, 28292943, 28541292, 29636472, 30479383, 32783951, 33961781, 35271311, 35477760, 35858375, 9476896, 17145710]; PSMD8 [HINT, Macrophage, Wang; PMID 19615732, 27342858, 27428775, 27791164, 28292943, 29636472, 30479383, 32783951, 33961781, 35477760, 35858375, 9476896]; RAB1A [HPRD, SPIKE; PMID 16169070]; RAD23B [BioGRID, Wang; PMID 34512150]; TRAF6 [CancerCellMap, HINT, HPRD, InnateDB, NetPath, SPIKE, Wang; PMID 14743216, 17353931, 17145710]; UCHL5 [HINT, Wang; PMID 18922472, 19490896, 19615732, 33961781, 35271311]

Intercellular roles and location: ecm, extracellular, intracellular, transmembrane
NetPath pathways: Tumor necrosis factor (TNF) alpha

Target: PSMD7
Identifier: P51665
Protein name: 26S proteasome non-ATPase regulatory subunit 7